PI3K alpha

Organism: Homo sapiens

Subunits
Phosphatidylinositol 3-kinase regulatory subunit alpha (PIK3R1, UniProt P27986). Binds to activated (phosphorylated) protein-Tyr kinases, through its SH2 domain, and acts as an adapter, mediating the association of the p110 catalytic unit to the plasma membrane. Necessary for the insulin-stimulated increase in glucose uptake and glycogen synthesis in insulin-sensitive tissues
Phosphatidylinositol-4,5-bisphosphate 3-kinase catalytic subunit alpha isoform (PIK3CA, UniProt P42336), EC 2.7.1.153; 2.7.11.1. Phosphorylates PtdIns, PtdIns4P and PtdIns(4,5)P2 with a preference for PtdIns(4,5)P2

Reactions catalysed
PIP2 => PIP3

Reactions it takes part in
Growth Factor Receptors => PI3K alpha
PI3K alpha => PIP3